Paraldehyde (USP)
KEGG drug D00705
Also called: Paral (TN)

Properties:
Formula: C6H12O3
Exact mass: 132.0786
Mol weight: 132.16

Efficacy:
Sedative-hypnotic

Interactions:
DDI search

Classification:
Anatomical Therapeutic Chemical (ATC) classification > N NERVOUS SYSTEM > N05 PSYCHOLEPTICS > N05C HYPNOTICS AND SEDATIVES > N05CC Aldehydes and derivatives > N05CC05 Paraldehyde

Comment:
Aldehyde derivative
Same as: C07834
ATC code: N05CC05

Cross-references:
CAS: 123-63-7
PubChem: 7847770
ChEBI: 27909
LigandBox: D00705
J-GLOBAL: J5.543C
